Organism: Mus musculus

Receptors in cell-cell communication lists:
- Tlr4 (Toll-like receptor 4): listed by Cain 2020, CellTalkDB, ConnectomeDB2025, LIANA mouse consensus, OmniPath ligrecextra, Skelly 2018; inhibition; PMID 24103748, 17767165, 26329314, 28137827
- Ager (Advanced glycation end product-specific receptor): listed by ConnectomeDB2025, LIANA mouse consensus; PMID 28504650
- Cd36 (Platelet glycoprotein 4): listed by ConnectomeDB2025, LIANA mouse consensus; inferred from the human pair; PMID 11141076
- Cd68 (Macrosialin): listed by ConnectomeDB2025, LIANA mouse consensus; inferred from the human pair; PMID 27312849
- Cd69 (Early activation antigen CD69): listed by ConnectomeDB2025, LIANA mouse consensus; inferred from the human pair; PMID 26296369
- Ly96 (Lymphocyte antigen 96): listed by CellTalkDB, ConnectomeDB2025; inferred from the human pair; PMID 17767165
- Alcam (CD166 antigen): listed by ConnectomeDB2025; inferred from the human pair; PMID 27151304
- Itgb2 (Integrin beta-2): listed by LIANA mouse consensus
- Mcam (Cell surface glycoprotein MUC18): listed by ConnectomeDB2025; inferred from the human pair; PMID 27151304
- Nptn (Neuroplastin): listed by ConnectomeDB2025; inferred from the human pair; PMID 27388991
- Tlr2 (Toll-like receptor 2): listed by ConnectomeDB2025; PMID 26329314

Ligand: S100a8
Protein name: Protein S100-A8